Caption: Under physiological conditions, activation of lysosomal mTORC1 by amino acids or insulin directly stimulates mitochondrial oxidative pathways and (not illustrated here) regulates mtDNA synthesis. Insulin‐regulated and amino acid‐regulated mitochondrial functions are blocked by AβOs, which stimulate translocation of mTORC1 to PM, where mTOR kinase activity triggers cell cycle re‐entry (CCR), a frequent prelude to neuron death in Alzheimer's disease (AD). In doing so, AβOs also interfere with NiMA. Thus, AβOs initiate two parallel, interconnected pathways that together lead to neuronal dysfunction in AD.
Paper: A novel lysosome‐to‐mitochondria signaling pathway disrupted by amyloid‐β oligomers. Andrés Norambuena, et al. EMBO J. 2018 Nov 15;37(22):e100241. PMC6236329, Figure 9
Pathway figure: A novel lysosome‐to‐mitochondria signaling pathway disrupted by amyloid‐B oligomers
